OPC4-CoA (cpd15051) in ModelSEED biochemistry

formula C35H52N7O18P3S, charge -4, mass 984.0; SMILES CC/C=C\C[C@@H]1C(=O)CC[C@@H]1CCCC(=O)SCCNC(=O)CCNC(=O)[C@H](O)C(C)(C)COP(=O)([O-])OP(=O)([O-])OC[C@H]1O[C@@H](n2cnc3c(N)ncnc32)[C@H](O)[C@@H]1OP(=O)([O-])[O-]; InChIKey YYUZYSVPFVOYLB-RGUWMICCSA-J

Synonyms: 3-oxo-2-(cis-2'-pentenyl)-cyclopentane-1-butanoyl-CoA

KEGG C16335; MetaCyc CPD-11525

Formed in:
- FADH2 + trans-2-Enoyl-OPC4-CoA => FAD + OPC4-CoA (rxn07686, EC 1.3.3.6)
- CoA + OPC6-3-ketoacyl-CoA <=> Acetyl-CoA + OPC4-CoA (rxn21063, EC 2.3.1.16)
- OPC4-CoA [inside] <=> OPC4-CoA [outside] (rxn31804)
- FADH2 + OPC4-trans-2-enoyl-CoA => FAD + OPC4-CoA (rxn32146, EC 1.3.3.6)
Consumed in:
- Acetyl-CoA + OPC4-CoA <=> CoA + 3-Oxo-OPC6-CoA (rxn07685, EC 2.3.1.16)
- O2 + OPC4-CoA => H2O2 + OPC4-trans-2-enoyl-CoA (rxn21071, EC 1.3.3.6)